# Importin subunit alpha-2 (gene KPNA2, UniProt P52292, HMDBP08457, locus 17q24.2); also called Karyopherin subunit alpha-2, RAG cohort protein 1, SRP1-alpha

Organism: Homo sapiens
Location: Nucleus; Cytoplasm
General function: Involved in binding
Specific function: Functions in nuclear protein import as an adapter protein for nuclear receptor KPNB1. Binds specifically and directly to substrates containing either a simple or bipartite NLS motif. Docking of the importin/substrate complex to the nuclear pore complex (NPC) is mediated by KPNB1 through binding to nucleoporin FxFG repeats and the complex is subsequently translocated through the pore by an energy requiring, Ran- dependent mechanism. At the nucleoplasmic side of the NPC, Ran binds to importin-beta and the three components separate and importin-alpha and -beta are re-exported from the nucleus to the cytoplasm where GTP hydrolysis releases Ran from importin. The directionality of nuclear import is thought to be conferred by an asymmetric distribution of the GTP- and GDP-bound forms of Ran between the cytoplasm and nucleus
Domains: Arm (PF00514), IBB (PF01749)

## Associated metabolites
Guanosine triphosphate

## Gene Ontology
Component: cell part; nuclear pore; nuclear part; intracellular organelle part; organelle part; nucleus; intracellular membrane-bounded organelle; membrane-bounded organelle; organelle; cytoplasm; intracellular part
Function: transporter activity; substrate-specific transporter activity; protein transporter activity; binding
Process: establishment of localization; transport; protein transport; intracellular protein transport; protein targeting; protein import into nucleus

## References
PMID 15489334, PMID 18669648, PMID 19690332, PMID 18691976, PMID 17081983, PMID 17924679, PMID 19413330, PMID 16964243, PMID 18220336, PMID 19007248, PMID 11840567, PMID 16565220, PMID 7604027, PMID 9463369, PMID 7754385, PMID 11735022, PMID 8016130, PMID 8617227, PMID 9323134, PMID 9786944, PMID 11882654, PMID 16188882, PMID 10353244